Retinol metabolism (KEGG pathway; reactions matched in BKMS-react)

- beta-carotene 15,15'-dioxygenase (EC 1.13.11.63) [Homo sapiens BCO1; Mus musculus Bco1]: beta-carotene + O2 = 2 all-trans retinal
   note: natural substrates
   ids: KEGG R00032; MetaCyc RXN-13374; SABIO-RK 623; BRENDA BR40383
- retinol O-fatty-acyltransferase (EC 2.3.1.76) [Homo sapiens AWAT2, DGAT1, DGAT2; Mus musculus Awat2, Dgat1, Dgat2]: acyl-CoA + retinol = CoA + retinyl ester
   note: natural substrates, generic
   ids: KEGG R02366; MetaCyc RETINOL-O-FATTY-ACYLTRANSFERASE-RXN; BRENDA BR44078
- all-trans-retinol 13,14-reductase (EC 1.3.99.23) [Homo sapiens RETSAT; Mus musculus Retsat]: all-trans-13,14-dihydroretinol + acceptor = all-trans-retinol + reduced acceptor
   note: natural substrates, generic
   ids: KEGG R07163; MetaCyc 1.3.99.23-RXN; BRENDA BR48575
-  (EC 3.1.1); carboxylesterase (EC 3.1.1.1) [Homo sapiens CES1, CES2, CES3, CES5A, OVCA2; Mus musculus Ces1c, Ces1d, Ces1e, Ces1f, Ces1, Ces3a, Ces3b, Ces5a, Ovca2; Escherichia coli K-12 frsA; Arabidopsis thaliana CXE11, CXE12, CXE13, CXE16, CXE17, CXE18, CXE1, CXE20, CXE2, CXE3, CXE4, CXE5; Bacillus subtilis subsp. subtilis str. 168 est, nap, ybfK]; sterol esterase (EC 3.1.1.13) [Homo sapiens CEL, CES1, LDAH, LIPA, LIPN; Mus musculus Cel, Ces1, Ldah, Lipa, Lipn; Saccharomyces cerevisiae S288C TGL1, YEH1, YEH2]; triacylglycerol lipase (EC 3.1.1.3) [Homo sapiens CEL, DDHD2, DAGLB, LIPC, LIPF, LIPG, LIPN, PNLIP, PNLIPRP2, PNLIPRP3, PLB1, PNPLA2; Mus musculus Cel, Ddhd2, Daglb, Lipc, Lipf, Lipg, Lipn, Pnlip, Pnliprp2, Plb1, Pnpla2, Pnpla3; Saccharomyces cerevisiae S288C ATG15, AYR1, LDH1, LIH1, TGL2, TGL3, TGL4, TGL5, YPR147C; Arabidopsis thaliana LIP1, LIP2, SDP1L, SDP1; Bacillus subtilis subsp. subtilis str. 168 estA, estB]; retinoid isomerohydrolase (EC 3.1.1.64) [Homo sapiens RPE65; Mus musculus Rpe65]: retinyl palmitate + H2O = retinol + palmitate
   note: Requires detergents for activity.; See also |FRAME: RXN-12550 "EC 3.1.1.64, all-trans-retinyl-ester isomerohydrolase"| and |FRAME: 11-CIS-RETINYL-PALMITATE-HYDROLASE-RXN "EC 3.1.1.63, 11-cis-retinyl-palmitate hydrolase"|.; natural substrates
   ids: KEGG R02368; MetaCyc 3.1.1.64-RXN,RETINYL-PALMITATE-ESTERASE-RXN; SABIO-RK 2315; BRENDA BS115251
-  (EC 1.1.1); alcohol dehydrogenase (EC 1.1.1.1) [Homo sapiens ADH1A, ADH1B, ADH1C, ADH6, ADH7, ADH5; Mus musculus Adh1, Adh7, Adh5; Saccharomyces cerevisiae S288C ADH1, ADH2, ADH3, ADH4, ADH5, SFA1; Escherichia coli K-12 yiaY, adhE, adhP, eutG, frmA; Arabidopsis thaliana ADH1, At1g22430, At1g22440, At1g32780, At1g64710, At4g22110, At5g24760, At5g42250, ADH2]; all-trans-retinol dehydrogenase (NAD+) (EC 1.1.1.105) [Homo sapiens ADH1B, ADH4, ADH7, HSD17B13, DHRS9, DHRS7C, HSD17B6, RDH16, SDR16C5; Mus musculus Adh4, Adh7, Hsd17b13, Dhrs9, Dhrs7c, Hsd17b6, Rdh16, Rdh7, Sdr16c5]; 11-cis-retinol dehydrogenase (EC 1.1.1.315) [Homo sapiens RDH16, RDH5; Mus musculus Rdh16, Rdh5]: 9-cis-retinol + NAD+ = 9-cis-retinal + NADH
   note: natural substrates
   ids: KEGG R08382; MetaCyc RXN-12562; SABIO-RK 8039; BRENDA BS186927
-  (EC 1.1.1); all-trans-retinol dehydrogenase (NAD+) (EC 1.1.1.105) [Homo sapiens ADH1B, ADH4, ADH7, HSD17B13, DHRS9, DHRS7C, HSD17B6, RDH16, SDR16C5; Mus musculus Adh4, Adh7, Hsd17b13, Dhrs9, Dhrs7c, Hsd17b6, Rdh16, Rdh7, Sdr16c5]; carbonyl reductase (NADPH) (EC 1.1.1.184) [Homo sapiens CBR1, CBR3, DHRS4; Mus musculus Cbr1, Cbr2, Cbr3, Dhrs4]; alcohol dehydrogenase (NADP+) (EC 1.1.1.2) [Homo sapiens AKR1A1, AKR7A3; Mus musculus Akr1a1; Saccharomyces cerevisiae S288C ADH6, ADH7, YPR1; Escherichia coli K-12 ahr, dkgA, dkgB, gpr, yahK, yeaE, yqhD]; aldose reductase (EC 1.1.1.21) [Homo sapiens AKR1B1; Mus musculus Akr1b7, Akr1b8, Akr1b1; Saccharomyces cerevisiae S288C GRE3]; NADP-retinol dehydrogenase (EC 1.1.1.300) [Homo sapiens AKR1B10, AKR1B15, AKR1B1, DHRS3, RDH10, RDH11, RDH12, RDH13, RDH14, RDH8; Mus musculus Akr1b1, Dhrs3, Dhrs4, Rdh10, Rdh11, Rdh12, Rdh13, Rdh14]; 11-cis-retinol dehydrogenase (EC 1.1.1.315) [Homo sapiens RDH16, RDH5; Mus musculus Rdh16, Rdh5]: 9-cis-retinol + NADP+ = 9-cis-retinal + NADPH
   note: natural substrates
   ids: KEGG R08383; SABIO-RK 10183; BRENDA BS187639
- retinol O-fatty-acyltransferase (EC 2.3.1.76) [Homo sapiens AWAT2, DGAT1, DGAT2; Mus musculus Awat2, Dgat1, Dgat2]: palmitoyl-CoA + retinol = CoA + retinylpalmitate
   note: Acts on palmitoyl-CoA and other long-chain fatty-acyl derivatives of CoA.; natural substrates
   ids: KEGG R02367; MetaCyc RXN-12547; SABIO-RK 2314; BRENDA BS321311
- long-chain-alcohol O-fatty-acyltransferase (EC 2.3.1.75) [Homo sapiens AWAT1, AWAT2; Mus musculus Awat1, Awat2; Arabidopsis thaliana AT1, AT2, AT3, AT4, AT5, AT6, AT7, At1g34520, At1g34500, At1g34490, At5g51420, WSD10]; retinol O-fatty-acyltransferase (EC 2.3.1.76) [Homo sapiens AWAT2, DGAT1, DGAT2; Mus musculus Awat2, Dgat1, Dgat2]: palmitoyl-CoA + 11-cis-retinol = CoA + 11-cis-retinylpalmitate
   note: natural substrates
   ids: KEGG R08381; SABIO-RK 13990; BRENDA BS377461
- retinoid isomerohydrolase (EC 3.1.1.64) [Homo sapiens RPE65; Mus musculus Rpe65]: 11-cis-retinol + a fatty acid = all-trans-retinyl ester + H2O
   note: all-trans-retinyl ester isomerohydrolase; natural substrates
   ids: KEGG R08388; MetaCyc RXN-12550; BRENDA BS415526
- phosphatidylcholine-retinol O-acyltransferase (EC 2.3.1.135) [Homo sapiens LRAT; Mus musculus Lrat]: phosphatidylcholine + retinol-[cellular-retinol-binding-protein] = 2-acylglycerophosphocholine + retinyl-ester-[cellular-retinol-binding-protein]
   note: natural substrates
   ids: KEGG R08387; BRENDA BR47558
- glucuronosyltransferase (EC 2.4.1.17) [Homo sapiens UGT1A10, UGT1A1, UGT1A3, UGT1A4, UGT1A5, UGT1A6, UGT1A7, UGT1A8, UGT1A9, UGT2A1, UGT2A2, UGT2A3; Mus musculus Ugt1a1, Ugt1a2, Ugt1a6, Ugt1a7, Ugt1a9, Ugt2a1, Ugt2a2, Ugt2a3, Ugt2b17; Arabidopsis thaliana IPUT1]: UDP-glucuronate + all-trans-retinoic acid = UDP + all-trans-retinoic acid beta-D-glucuronoside
   note: Ref:1. Biochim Biophys Acta 1996; 1289(2): 284-290   UGT2B7; natural substrates
   ids: KEGG R02902; SABIO-RK 2762; BRENDA BS436001
- no enzyme assigned: Rhodopsin <=> 11-cis-Retinal
   note: incomplete reaction; natural substrates
   ids: KEGG R02904
-  (EC SPONTANEOUS): Rhodopsin + hn <=> Bathorhodopsin
   note: non-enzymatic; natural substrates
   ids: KEGG R02905
- phosphatidylcholine-retinol O-acyltransferase (EC 2.3.1.135) [Homo sapiens LRAT; Mus musculus Lrat]: Palmitoylphosphatidylcholine + 11-cis-Retinol <=> 11-cis-Retinyl palmitate + 2-Acyl-sn-glycero-3-phosphocholine
   note: natural substrates
   ids: KEGG R08389
-  (EC 1.14.14); unspecific monooxygenase (EC 1.14.14.1) [Homo sapiens CYP1A1, CYP1A2, CYP1B1, CYP26C1, CYP2A7, CYP2A13, CYP2C8, CYP2C9, CYP2C18, CYP2C19, CYP2D7, CYP2E1; Mus musculus Cyp1a1, Cyp1a2, Cyp1b1, Cyp2c37, Cyp2c38, Cyp2c39, Cyp2c54, Cyp2c55, Cyp26c1, Cyp2a4, Cyp2a5, Cyp2a12; Arabidopsis thaliana CYP86A2, CYP86A4, CYP86A7, CYP86A8; Bacillus subtilis subsp. subtilis str. 168 cypB, cypD]: Retinoate + [Reduced NADPH---hemoprotein reductase] + Oxygen <=> all-trans-18-Hydroxyretinoic acid + [Oxidized NADPH---hemoprotein reductase] + H2O
   note: CYP1A1, CYP2A6, CYP2B6, CYP2C8/9/18, CYP3A4/5/7, CYP26, CYP4A11; natural substrates, generic, protein
   ids: KEGG R08390
-  (EC 1.14.14); unspecific monooxygenase (EC 1.14.14.1) [Homo sapiens CYP1A1, CYP1A2, CYP1B1, CYP26C1, CYP2A7, CYP2A13, CYP2C8, CYP2C9, CYP2C18, CYP2C19, CYP2D7, CYP2E1; Mus musculus Cyp1a1, Cyp1a2, Cyp1b1, Cyp2c37, Cyp2c38, Cyp2c39, Cyp2c54, Cyp2c55, Cyp26c1, Cyp2a4, Cyp2a5, Cyp2a12; Arabidopsis thaliana CYP86A2, CYP86A4, CYP86A7, CYP86A8; Bacillus subtilis subsp. subtilis str. 168 cypB, cypD]: Retinoate + [Reduced NADPH---hemoprotein reductase] + Oxygen <=> all-trans-4-Hydroxyretinoic acid + [Oxidized NADPH---hemoprotein reductase] + H2O
   note: CYP1A1/2, CYP2A6, CYP2B6, CYP2C8/9/18, CYP3A4/5/7, CYP26, CYP2S1; natural substrates, generic, protein
   ids: KEGG R08392
-  (EC 1.14.14); unspecific monooxygenase (EC 1.14.14.1) [Homo sapiens CYP1A1, CYP1A2, CYP1B1, CYP26C1, CYP2A7, CYP2A13, CYP2C8, CYP2C9, CYP2C18, CYP2C19, CYP2D7, CYP2E1; Mus musculus Cyp1a1, Cyp1a2, Cyp1b1, Cyp2c37, Cyp2c38, Cyp2c39, Cyp2c54, Cyp2c55, Cyp26c1, Cyp2a4, Cyp2a5, Cyp2a12; Arabidopsis thaliana CYP86A2, CYP86A4, CYP86A7, CYP86A8; Bacillus subtilis subsp. subtilis str. 168 cypB, cypD]: Retinoate + NADPH + H+ + Oxygen <=> all-trans-5,6-Epoxyretinoic acid + NADP+ + H2O
   note: CYP2A6, CYP2B6, CYP3A4/5, CYP2S1, CYP26; natural substrates
   ids: KEGG R08391
- alcohol dehydrogenase (EC 1.1.1.1) [Homo sapiens ADH1A, ADH1B, ADH1C, ADH6, ADH7, ADH5; Mus musculus Adh1, Adh7, Adh5; Saccharomyces cerevisiae S288C ADH1, ADH2, ADH3, ADH4, ADH5, SFA1; Escherichia coli K-12 yiaY, adhE, adhP, eutG, frmA; Arabidopsis thaliana ADH1, At1g22430, At1g22440, At1g32780, At1g64710, At4g22110, At5g24760, At5g42250, ADH2]; all-trans-retinol dehydrogenase (NAD+) (EC 1.1.1.105) [Homo sapiens ADH1B, ADH4, ADH7, HSD17B13, DHRS9, DHRS7C, HSD17B6, RDH16, SDR16C5; Mus musculus Adh4, Adh7, Hsd17b13, Dhrs9, Dhrs7c, Hsd17b6, Rdh16, Rdh7, Sdr16c5]; NADP-retinol dehydrogenase (EC 1.1.1.300) [Homo sapiens AKR1B10, AKR1B15, AKR1B1, DHRS3, RDH10, RDH11, RDH12, RDH13, RDH14, RDH8; Mus musculus Akr1b1, Dhrs3, Dhrs4, Rdh10, Rdh11, Rdh12, Rdh13, Rdh14]; 11-cis-retinol dehydrogenase (EC 1.1.1.315) [Homo sapiens RDH16, RDH5; Mus musculus Rdh16, Rdh5]; alcohol dehydrogenase [NAD(P)+] (EC 1.1.1.71) [Homo sapiens CBR1; Mus musculus Cbr1]; retinal dehydrogenase (EC 1.2.1.36) [Homo sapiens ALDH1A1, ALDH1A2, ALDH1A3, ALDH1B1, ALDH2; Mus musculus Aldh1a1, Aldh1a2, Aldh1a3, Aldh1b1, Aldh2]: all-trans-retinol + NAD+ = all-trans-retinal + NADH
   note: The enzyme recognizes |FRAME: CPD-13524| and |FRAME: RETINAL| as substrates and exhibits a strong preference for NAD(+)/NADH as cofactors. Recognizes the substrate both in free form and when bound to cellular-retinol-binding-protein (CRBP1), but has higher affinity for the bound form |CITS: [9677409]|. No activity with 11-cis-retinol or 11-cis-retinal (c.f. |FRAME: RXN-12551 "EC 1.1.1.315, 11-cis retinol dehydrogenase"|). Also active with 3α-hydroxysteroids |CITS: [9677409]|.; natural substrates
   ids: KEGG R02124; MetaCyc RETINOL-DEHYDROGENASE-RXN; SABIO-RK 2114; BRENDA BS186926
- retinal dehydrogenase (EC 1.2.1.36) [Homo sapiens ALDH1A1, ALDH1A2, ALDH1A3, ALDH1B1, ALDH2; Mus musculus Aldh1a1, Aldh1a2, Aldh1a3, Aldh1b1, Aldh2];  (EC 1.1.1); all-trans-retinol dehydrogenase (NAD+) (EC 1.1.1.105) [Homo sapiens ADH1B, ADH4, ADH7, HSD17B13, DHRS9, DHRS7C, HSD17B6, RDH16, SDR16C5; Mus musculus Adh4, Adh7, Hsd17b13, Dhrs9, Dhrs7c, Hsd17b6, Rdh16, Rdh7, Sdr16c5]; carbonyl reductase (NADPH) (EC 1.1.1.184) [Homo sapiens CBR1, CBR3, DHRS4; Mus musculus Cbr1, Cbr2, Cbr3, Dhrs4]; prostaglandin-F synthase (EC 1.1.1.188) [Homo sapiens AKR1C3]; alcohol dehydrogenase (NADP+) (EC 1.1.1.2) [Homo sapiens AKR1A1, AKR7A3; Mus musculus Akr1a1; Saccharomyces cerevisiae S288C ADH6, ADH7, YPR1; Escherichia coli K-12 ahr, dkgA, dkgB, gpr, yahK, yeaE, yqhD]; aldose reductase (EC 1.1.1.21) [Homo sapiens AKR1B1; Mus musculus Akr1b7, Akr1b8, Akr1b1; Saccharomyces cerevisiae S288C GRE3]; NADP-retinol dehydrogenase (EC 1.1.1.300) [Homo sapiens AKR1B10, AKR1B15, AKR1B1, DHRS3, RDH10, RDH11, RDH12, RDH13, RDH14, RDH8; Mus musculus Akr1b1, Dhrs3, Dhrs4, Rdh10, Rdh11, Rdh12, Rdh13, Rdh14]; 11-cis-retinol dehydrogenase (EC 1.1.1.315) [Homo sapiens RDH16, RDH5; Mus musculus Rdh16, Rdh5]; alcohol dehydrogenase [NAD(P)+] (EC 1.1.1.71) [Homo sapiens CBR1; Mus musculus Cbr1]: retinol + NADP+ = retinal + NADPH + H+
   note: natural substrates
   ids: KEGG R08379; MetaCyc RXN-10841; SABIO-RK 9941; BRENDA BR48950
-  (EC 1.2.1); aldehyde dehydrogenase (NAD+) (EC 1.2.1.3) [Homo sapiens ALDH1A1, ALDH1B1, ALDH3A2, ALDH3B2, ALDH7A1, ALDH9A1, ALDH2; Mus musculus Aldh1a1, Aldh1a7, Aldh1b1, Aldh3a2, Aldh3b2, Aldh3b3, Aldh7a1, Aldh9a1, Aldh2; Saccharomyces cerevisiae S288C ALD2, ALD3, HFD1; Arabidopsis thaliana ALDH22A1, ALDH2B4, ALDH2B7, ALDH2C4, ALDH3F1, ALDH3H1, ALDH3I1, ALDH7B4; Bacillus subtilis subsp. subtilis str. 168 ywdH, aldX, dhaS, aldY]; retinal dehydrogenase (EC 1.2.1.36) [Homo sapiens ALDH1A1, ALDH1A2, ALDH1A3, ALDH1B1, ALDH2; Mus musculus Aldh1a1, Aldh1a2, Aldh1a3, Aldh1b1, Aldh2]: 9-cis-retinal + NAD+ + H2O = 9-cis-retinoate + NADH
   note: natural substrates
   ids: KEGG R08385; MetaCyc RXN-21047; BRENDA BS370839
- aldehyde oxidase (EC 1.2.3.1) [Homo sapiens AOX1; Mus musculus Aox1, Aox2, Aox3, Aox4; Arabidopsis thaliana AAO4, GLOX1]: 9-cis-retinal + O2 + H2O = 9-cis-retinoate + H2O2
   note: natural substrates
   ids: KEGG R08384; BRENDA BS258270
-  (EC 1.1.1); NADP-retinol dehydrogenase (EC 1.1.1.300) [Homo sapiens AKR1B10, AKR1B15, AKR1B1, DHRS3, RDH10, RDH11, RDH12, RDH13, RDH14, RDH8; Mus musculus Akr1b1, Dhrs3, Dhrs4, Rdh10, Rdh11, Rdh12, Rdh13, Rdh14]; 11-cis-retinol dehydrogenase (EC 1.1.1.315) [Homo sapiens RDH16, RDH5; Mus musculus Rdh16, Rdh5]: 11-cis-retinal + NADPH + H+ = 11-cis-retinol + NADP+
   note: natural substrates
   ids: KEGG R08380; MetaCyc RXN-13363; BRENDA BS371534
- no enzyme assigned: 11-cis-Retinal <=> Iodopsin
   note: incomplete reaction; natural substrates
   ids: KEGG R03836
-  (EC SPONTANEOUS): Bathorhodopsin <=> Lumirhodopsin
   note: spontaneous; natural substrates
   ids: KEGG R05041
- 11-cis-retinyl-palmitate hydrolase (EC 3.1.1.63): 11-cis-retinyl palmitate + H2O = 11-cis-retinol + palmitate
   note: natural substrates
   ids: KEGG R03049; MetaCyc 11-CIS-RETINYL-PALMITATE-HYDROLASE-RXN; BRENDA BR19192
- xanthine oxidase (EC 1.17.3.2) [Homo sapiens XDH; Mus musculus Xdh]; aldehyde dehydrogenase (NAD+) (EC 1.2.1.3) [Homo sapiens ALDH1A1, ALDH1B1, ALDH3A2, ALDH3B2, ALDH7A1, ALDH9A1, ALDH2; Mus musculus Aldh1a1, Aldh1a7, Aldh1b1, Aldh3a2, Aldh3b2, Aldh3b3, Aldh7a1, Aldh9a1, Aldh2; Saccharomyces cerevisiae S288C ALD2, ALD3, HFD1; Arabidopsis thaliana ALDH22A1, ALDH2B4, ALDH2B7, ALDH2C4, ALDH3F1, ALDH3H1, ALDH3I1, ALDH7B4; Bacillus subtilis subsp. subtilis str. 168 ywdH, aldX, dhaS, aldY]; retinal dehydrogenase (EC 1.2.1.36) [Homo sapiens ALDH1A1, ALDH1A2, ALDH1A3, ALDH1B1, ALDH2; Mus musculus Aldh1a1, Aldh1a2, Aldh1a3, Aldh1b1, Aldh2]; aldehyde dehydrogenase [NAD(P)+] (EC 1.2.1.5) [Homo sapiens ALDH3A1, ALDH3B1; Mus musculus Aldh3a1, Aldh3b1; Saccharomyces cerevisiae S288C ALD4]; NADP-retinol dehydrogenase (EC 1.1.1.300) [Homo sapiens AKR1B10, AKR1B15, AKR1B1, DHRS3, RDH10, RDH11, RDH12, RDH13, RDH14, RDH8; Mus musculus Akr1b1, Dhrs3, Dhrs4, Rdh10, Rdh11, Rdh12, Rdh13, Rdh14]: retinal + NAD+ + H2O = retinoate + NADH + H+
   note: natural substrates
   ids: KEGG R02123; MetaCyc RETINAL-DEHYDROGENASE-RXN; SABIO-RK 2113; BRENDA BR36779
- aldehyde oxidase (EC 1.2.3.1) [Homo sapiens AOX1; Mus musculus Aox1, Aox2, Aox3, Aox4; Arabidopsis thaliana AAO4, GLOX1]: retinal + O2 + H2O = retinoate + H2O2
   note: A metalloflavoprotein (FAD). Acts on both the 11-cis- and 13-cis-forms of retinal.; natural substrates
   ids: KEGG R02125; MetaCyc RXN-13681; BRENDA BS258268
-  (EC SPONTANEOUS): Retinal <=> Metarhodopsin
   note: incomplete reaction   non-enzymatic; natural substrates
   ids: KEGG R02127
-  (EC SPONTANEOUS): Retinal <=> Iodopsin + hn
   note: incomplete reaction   non-enzymatic; natural substrates
   ids: KEGG R02128
-  (EC 1.1.1); alcohol dehydrogenase (EC 1.1.1.1) [Homo sapiens ADH1A, ADH1B, ADH1C, ADH6, ADH7, ADH5; Mus musculus Adh1, Adh7, Adh5; Saccharomyces cerevisiae S288C ADH1, ADH2, ADH3, ADH4, ADH5, SFA1; Escherichia coli K-12 yiaY, adhE, adhP, eutG, frmA; Arabidopsis thaliana ADH1, At1g22430, At1g22440, At1g32780, At1g64710, At4g22110, At5g24760, At5g42250, ADH2]; all-trans-retinol dehydrogenase (NAD+) (EC 1.1.1.105) [Homo sapiens ADH1B, ADH4, ADH7, HSD17B13, DHRS9, DHRS7C, HSD17B6, RDH16, SDR16C5; Mus musculus Adh4, Adh7, Hsd17b13, Dhrs9, Dhrs7c, Hsd17b6, Rdh16, Rdh7, Sdr16c5]; NADP-retinol dehydrogenase (EC 1.1.1.300) [Homo sapiens AKR1B10, AKR1B15, AKR1B1, DHRS3, RDH10, RDH11, RDH12, RDH13, RDH14, RDH8; Mus musculus Akr1b1, Dhrs3, Dhrs4, Rdh10, Rdh11, Rdh12, Rdh13, Rdh14]; 11-cis-retinol dehydrogenase (EC 1.1.1.315) [Homo sapiens RDH16, RDH5; Mus musculus Rdh16, Rdh5]: 11-cis-retinol + NAD+ = 11-cis-retinal + NADH
   note: natural substrates
   ids: KEGG R03048; SABIO-RK 2894; BRENDA BS186928
-  (EC SPONTANEOUS): Lumirhodopsin <=> Metarhodopsin
   note: spontaneous; natural substrates
   ids: KEGG R06194
Gene names in square brackets are Swiss-Prot proteins with that EC number.